Reaction: H2O + Angiotensin I <-> Angiotensin II + His-Leu-Val (SABIO-RK)
MetaNetX Reaction: MNXR130917

Homo sapiens: chymase (EC 3.4.21.39), CMA1 (P23946). Source: Multiple Determinants for theH igh Substrate Specificity of an Angiotensin II-forming Chymase from the Human Heart (PMID 1918036).
  H2O + Angiotensin I => Angiotensin II + His-Leu-Val; tissue heart; rate law Michaelis-Menten; recombinant; pH 8, 37 °C; Km(Angiotensin I) 6.2e-05 ± 3e-06 M, concentration(Angiotensin I) 1e-05 to 0.0007 M, kcat/Km(Angiotensin I) 7.3e+05 M^-1 s^-1, concentration(unknown compound) 1.08e-10 to 2.165e-09 M, kcat 45 ± 7 s^-1